Pathway: D-alanine biosynthesis
Organism: Paraburkholderia phytofirmans (strain DSM 17436 / LMG 22146 / PsJN) (Burkholderia phytofirmans)

Class: Amino-acid biosynthesis

Sub-pathway: D-alanine from L-alanine
Step 1 of 1: Alanine racemase, gene alr (Bphyt_2477), UniProt B2T5L6, EC 5.1.1.1
  L-alanine = D-alanine [RHEA:20249]
  Cofactors: pyridoxal 5'-phosphate
  Evidence for the pathway: by sequence model
